A biochemical reaction

Equation:
(1R,6R)-1,4,5,5a,6,9-Hexahydrophenazine-1,6-dicarboxylate + Oxygen <=> (1R,10aS)-1,4,10,10a-Tetrahydrophenazine-1,6-dicarboxylate + Hydrogen peroxide

Compounds:
* Oxygen (C00007, O2)
* Hydrogen peroxide (C00027, H2O2)
* (1R,6R)-1,4,5,5a,6,9-Hexahydrophenazine-1,6-dicarboxylate (C21408, C14H14N2O4)
* (1R,10aS)-1,4,10,10a-Tetrahydrophenazine-1,6-dicarboxylate (C21409, C14H12N2O4)

Substrate-product pairs:
* (1R,6R)-1,4,5,5a,6,9-Hexahydrophenazine-1,6-dicarboxylate / (1R,10aS)-1,4,10,10a-Tetrahydrophenazine-1,6-dicarboxylate (RC03450)

Pathways:
* Phenazine biosynthesis (map00405)
* Biosynthesis of secondary metabolites (map01110)

The reaction described above: (1R,6R)-1,4,5,5a,6,9-hexahydrophenazine-1,6-dicarboxylate:oxygen oxidoreductase
KEGG reaction R11489

Enzymes:
* dihydrophenazinedicarboxylate synthase (EC 1.10.3.16)

Orthologs:
* dihydrophenazinedicarboxylate synthase (phzG, K20262)

Cross-references:
* RHEA: 49891
